Cholesterol metabolism with Bloch and Kandutsch-Russell pathways (SBML model, repository wikipathways/sr24-curation)
Converted automatically from a diagram. The converter did not recognize some arrows, so a reaction below may stand for an inhibition or another kind of link.

Publication: PMID 23558541, PMID 20923771

This pathway is inspired by the Lipidmaps>Sterol lipids expended pathway display [https://lipidmaps.org/pathway/pathways_maps] and extended with Scheme 1 from Acimovic et al (2013 [https://www.ncbi.nlm.nih.gov/pubmed/23558541]). Literature suggests that cholesterol synthesis preferentially starts with the Bloch pathway, however there is a shift to the Kandutsch-Russell part via lathosterol (Bae et al, 1997[https://www.ncbi.nlm.nih.gov/pubmed/9291139]).
Dashed lines indicate that multiple steps are involved to create the final product. Several regulatory effects concerning the metabolites of cholesterol have been indicated as well. The content from the Bloch and Kandutsch-Russel pathways have been checked against literature, and differences compared to the original LipidMaps pathway have been coloured turquoise.
This pathway was inferred from Mus musculus pathway [WP4346_106325.gpml] with a 94.0% conversion rate. New PW, homology converted
[STIMULATION:e4ff7] Invalid interaction type. [STIMULATION:id469a490c] Invalid interaction type. [INHIBITION:dcad8] Invalid interaction type. [INHIBITION:id2c66cd62] Invalid interaction type. [STIMULATION:idd9f102da] Invalid interaction type. [STIMULATION:idf4b93348] Invalid interaction type. [STIMULATION:bdc80] Invalid interaction type. [STIMULATION:idc477ee2a] Invalid interaction type. [STIMULATION:id607ddba5] Invalid interaction type. [STIMULATION:a20b4] Invalid interaction type. [STIMULATION:a101d] Invalid interaction type. [ARROW:id84c482b9] Invalid interaction type "ARROW" as an output from reaction. [-:-] Miriam data (PUBMED: 23558541) for d5270 already exists. Ignoring... [UnknownPositiveInfluenceReaction:id4755548d] Reaction should contain only one reactant and one product. [-:-] Miriam data (PUBMED: 23558541) for d3008 already exists. Ignoring... [-:-] Miriam data (PUBMED: 23558541) for ce2ee already exists. Ignoring... [UnknownPositiveInfluenceReaction:idbbb5528b] Reaction should contain only one reactant and one product. [-:-] Miriam data (PUBMED: 23558541) for b43bb already exists. Ignoring... [-:-] Miriam data (PUBMED: 23558541) for id2165080a already exists. Ignoring... [-:-] Miriam data (PUBMED: 23558541) for dacb6 already exists. Ignoring... [-:-] Miriam data (PUBMED: 23558541) for d1ca9 already exists. Ignoring... [-:-] Miriam data (PUBMED: 23558541) for e1293 already exists. Ignoring... [ReducedPhysicalStimulationReaction:idd9f102da] Reaction should contain only one reactant and one product. [UnknownPositiveInfluenceReaction:id75fcb1bb] Reaction should contain only one reactant and one product. [-:-] Miriam data (PUBMED: 23558541) for a4192 already exists. Ignoring... [-:-] Miriam data (PUBMED: 23558541) for iddf348d19 already exists. Ignoring... [-:-] Miriam data (PUBMED: 23558541) for a958f already exists. Ignoring... [UnknownPositiveInfluenceReaction:idad096071] Reaction should contain only one reactant and one product. [UnknownPositiveInfluenceReaction:id85b559d0] Reaction should contain only one reactant and one product. [-:-] Miriam data (PUBMED: 23558541) for cbdab already exists. Ignoring... [UnknownPositiveInfluenceReaction:id2e5582ce] Reaction should contain only one reactant and one product. [-:-] Miriam data (PUBMED: 23558541) for ff17b already exists. Ignoring... [UnknownPositiveInfluenceReaction:ida2f1181b] Reaction should contain only one reactant and one product. [UnknownPositiveInfluenceReaction:a92d2] Reaction should contain only one reactant and one product. [-:-] Miriam data (PUBMED: 23558541) for e98b2 already exists. Ignoring... [Complex:b6286] Empty element is invalid [Complex:ae0aa] Empty element is invalid [Complex:a7a65] Empty element is invalid


Species
- Cholestenone: symbol species_0; initial 0
- 4-methyl zymostenone: symbol species_1; initial 0. C12CC[C@@]3([H])C(C)[C](=O)CC[C@]3(C)C=1CC[C@]1(C)[C@@]([H])([C@@](C)([H])CC/CC(\C)/C)CC[C]21H
- ACSL4: symbol species_2; initial 0; Ensembl ENSG00000068366. Homology Mapping from Mus musculus to Homo sapiens: Original ID = En:ENSMUSG00000031278
- ABCA1: symbol species_3; initial 0; Ensembl ENSG00000165029. Homology Mapping from Mus musculus to Homo sapiens: Original ID = En:ENSMUSG00000015243
- ACAT2: symbol species_4; initial 0; Ensembl ENSG00000120437. Homology Mapping from Mus musculus to Homo sapiens: Original ID = L:171210
- 4-methyl-4-carboxy
zymosterone: symbol species_5; initial 0. C12CC[C@@]3([H])C(C)(COOH)[C@@H](O)CC[C@]3(C)C=1CC[C@]1(C)[C@@]([H])([C@@](C)([H])CC/C=C(\C)/C)CC[C]21H
- a19bf: symbol species_6; initial 0
- SOAT1: symbol species_7; initial 0; Ensembl ENSG00000057252. Homology Mapping from Mus musculus to Homo sapiens: Original ID = L:20652
- ACSL1: symbol species_8; initial 0; Ensembl ENSG00000151726. Homology Mapping from Mus musculus to Homo sapiens: Original ID = En:ENSMUSG00000018796
- ELOVL4: symbol species_9; initial 0; Ensembl ENSG00000118402. Homology Mapping from Mus musculus to Homo sapiens: Original ID = En:ENSMUSG00000032262
- T-MAS: symbol species_10; initial 0. C12CC[C@@]3([H])C(C)(C)[C@@H](O)CC[C@]3(C)C=1CC[C@]1(C)[C@@]([H])([C@@](C)([H])CC/C=C(\C)/C)CC[C]21H SMILES
- MVK: symbol species_11; initial 0; Ensembl ENSG00000110921. Homology Mapping from Mus musculus to Homo sapiens: Original ID = L:17855
- Cholesterol: symbol species_12; initial 0
- HMGCS1: symbol species_13; initial 0; Ensembl ENSG00000112972. Homology Mapping from Mus musculus to Homo sapiens: Original ID = L:208715
- SOAT2: symbol species_14; initial 0; Ensembl ENSG00000167780. Homology Mapping from Mus musculus to Homo sapiens: Original ID = L:223920
- Acot1: symbol species_15; initial 0. No homologues found for original id En:ENSMUSG00000072949
- Mevalonate-5-PP: symbol species_16; initial 0
- be5a1: symbol species_17; initial 0
- HMGCS2: symbol species_18; initial 0; Ensembl ENSG00000134240. Homology Mapping from Mus musculus to Homo sapiens: Original ID = L:15360
- HSD17B7: symbol species_19; initial 0; Ensembl ENSG00000132196. Homology Mapping from Mus musculus to Homo sapiens: Original ID = L:15490
- TM7SF2: symbol species_20; initial 0; Ensembl ENSG00000149809. Homology Mapping from Mus musculus to Homo sapiens: Original ID = L:73166
- HMGCR: symbol species_21; initial 0; Ensembl ENSG00000113161. Homology Mapping from Mus musculus to Homo sapiens: Original ID = L:15357
- NSDHL: symbol species_22; initial 0; Ensembl ENSG00000147383. Homology Mapping from Mus musculus to Homo sapiens: Original ID = S:Q9R1J0
- MSMO1: symbol species_23; initial 0; Ensembl ENSG00000052802. aka Sc4mol Homology Mapping from Mus musculus to Homo sapiens: Original ID = L:66234
- Fatty acid biosynthesis: symbol species_24; initial 0
- 27-hydroxycholesterol: symbol species_25; initial 0
- SC5D: symbol species_26; initial 0; Ensembl ENSG00000109929. Homology Mapping from Mus musculus to Homo sapiens: Original ID = L:235293
- FDFT1: symbol species_27; initial 0; Ensembl ENSG00000079459. Homology Mapping from Mus musculus to Homo sapiens: Original ID = L:14137
- Lathosterol: symbol species_28; initial 0
- Acyl-CoA: symbol species_29; initial 0
- Kandutsch-
Russell 
Pathway: symbol species_30; initial 0
- Zymostenol: symbol species_31; initial 0
- Acetoacetyl-CoA: symbol species_32; initial 0
- SREBF2: symbol species_33; initial 0; Ensembl ENSG00000198911. Homology Mapping from Mus musculus to Homo sapiens: Original ID = En:ENSMUSG00000022463
- 24S-hydroxycholesterol: symbol species_34; initial 0
- DHCR24: symbol species_35; initial 0; Ensembl ENSG00000116133. Homology Mapping from Mus musculus to Homo sapiens: Original ID = S:Q8VCH6
- a0779: symbol species_36; initial 0
- LBR: symbol species_37; initial 0; Ensembl ENSG00000143815. Homology Mapping from Mus musculus to Homo sapiens: Original ID = S:Q3U9G9
- Cholestadienol: symbol species_38; initial 0. aka 24-dehydrolathosterol
- CYP51A1: symbol species_39; initial 0; Ensembl ENSG00000001630. Homology Mapping from Mus musculus to Homo sapiens: Original ID = S:Q8K0C4
- b4b55: symbol species_40; initial 0
- LSS: symbol species_41; initial 0; Ensembl ENSG00000160285. Homology Mapping from Mus musculus to Homo sapiens: Original ID = L:16987
- 24,25-dihydrolanosterol: symbol species_42; initial 0
- Cholesteryl esters (CE): symbol species_43; initial 0; CHEBI:17002
- e58e8: symbol species_44; initial 0
- HSD17B7: symbol species_45; initial 0; Ensembl ENSG00000132196. Homology Mapping from Mus musculus to Homo sapiens: Original ID = L:15490
- Oleic acid: symbol species_46; initial 0. Aka C18:1 (omega 9)
- PreSqualene: symbol species_47; initial 0. Annotated while assuming this compound is actually presqualene-diphosphate
- CYP51A1: symbol species_48; initial 0; Ensembl ENSG00000001630. Homology Mapping from Mus musculus to Homo sapiens: Original ID = L:13121
- ef561: symbol species_49; initial 0
- Scd2: symbol species_50; initial 0. No homologues found for original id S:P13011
- Zymosterol: symbol species_51; initial 0
- Dimethylallyl-PP: symbol species_52; initial 0
- 7-oxocholesterol: symbol species_53; initial 0
- 4-methyl zymostenol: symbol species_54; initial 0; PubChem 22212495
- 14-demethyl-lanosterol: symbol species_55; initial 0
- GGPS1: symbol species_56; initial 0; Ensembl ENSG00000152904. Homology Mapping from Mus musculus to Homo sapiens: Original ID = L:14593
- MSMO1: symbol species_57; initial 0; Ensembl ENSG00000052802. Homology Mapping from Mus musculus to Homo sapiens: Original ID = S:Q9CRA4
- 7alpha-hydroxycholesterol: symbol species_58; initial 0
- Squalene-2,3-epoxide: symbol species_59; initial 0
- CYP51A1: symbol species_60; initial 0; Ensembl ENSG00000001630. Homology Mapping from Mus musculus to Homo sapiens: Original ID = L:13121
- MVD: symbol species_61; initial 0; Ensembl ENSG00000167508. Homology Mapping from Mus musculus to Homo sapiens: Original ID = L:192156
- Squalene: symbol species_62; initial 0
- DHCR24: symbol species_63; initial 0; Ensembl ENSG00000116133. Homology Mapping from Mus musculus to Homo sapiens: Original ID = L:74754
- ACOT2: symbol species_64; initial 0; Ensembl ENSG00000119673. Homology Mapping from Mus musculus to Homo sapiens: Original ID = En:ENSMUSG00000021226
- CE(18:1): symbol species_65; initial 0. Assuming this is omega-7 type
- 4-alpha-methylcholest-8-enol: symbol species_66; initial 0
- Acetyl-CoA: symbol species_67; initial 0
- c3e0a: symbol species_68; initial 0
- FDPS: symbol species_69; initial 0; Ensembl ENSG00000160752. Homology Mapping from Mus musculus to Homo sapiens: Original ID = L:110196
- LBR: symbol species_70; initial 0; Ensembl ENSG00000143815. Homology Mapping from Mus musculus to Homo sapiens: Original ID = S:Q3U9G9
- 25-hydroxycholesterol: symbol species_71; initial 0
- ACSL3: symbol species_72; initial 0; Ensembl ENSG00000123983. Homology Mapping from Mus musculus to Homo sapiens: Original ID = En:ENSMUSG00000032883
- HSD17B7: symbol species_73; initial 0; Ensembl ENSG00000132196. Homology Mapping from Mus musculus to Homo sapiens: Original ID = L:15490
- DHCR7: symbol species_74; initial 0; Ensembl ENSG00000172893. Homology Mapping from Mus musculus to Homo sapiens: Original ID = L:13360
- cf9f1: symbol species_75; initial 0
- dihydro-T-MAS: symbol species_76; initial 0. C12CC[C@@]3([H])C(C)(C)[C@@H](O)CC[C@]3(C)C=1CC[C@]1(C)[C@@]([H])([C@@](C)([H])CC/CC(\C)/C)CC[C]21H
- ELOVL3: symbol species_77; initial 0; Ensembl ENSG00000119915. Homology Mapping from Mus musculus to Homo sapiens: Original ID = En:ENSMUSG00000038754
- 4-alpha-methyl-cholest-8-enone: symbol species_78; initial 0
- SCD: symbol species_79; initial 0; Ensembl ENSG00000099194. Homology Mapping from Mus musculus to Homo sapiens: Original ID = En:ENSMUSG00000037071
- Isopentenyl-PP: symbol species_80; initial 0
- Geranyl-PP: symbol species_81; initial 0
- CE(16:1): symbol species_82; initial 0. Assuming this is omega-7 type
- Desmosterol: symbol species_83; initial 0
- FADS2: symbol species_84; initial 0; Ensembl ENSG00000134824. Homology Mapping from Mus musculus to Homo sapiens: Original ID = En:ENSMUSG00000024665
- Bloch Pathway: symbol species_85; initial 0
- ABCG1: symbol species_86; initial 0; Ensembl ENSG00000160179. Homology Mapping from Mus musculus to Homo sapiens: Original ID = En:ENSMUSG00000024030
- Farnesyl-PP: symbol species_87; initial 0
- IDI1: symbol species_88; initial 0; Ensembl ENSG00000067064. Homology Mapping from Mus musculus to Homo sapiens: Original ID = L:319554
- MYLIP: symbol species_89; initial 0; Ensembl ENSG00000007944. Homology Mapping from Mus musculus to Homo sapiens: Original ID = En:ENSMUSG00000038175
- others: symbol species_90; initial 0
- Idi2: symbol species_91; initial 0. No homologues found for original id L:320581
- NR1H3: symbol species_92; initial 0; Ensembl ENSG00000025434. Homology Mapping from Mus musculus to Homo sapiens: Original ID = En:ENSMUSG00000002108
- ELOVL2: symbol species_93; initial 0; Ensembl ENSG00000197977. Homology Mapping from Mus musculus to Homo sapiens: Original ID = En:ENSMUSG00000021364
- PMVK: symbol species_94; initial 0; Ensembl ENSG00000163344. Homology Mapping from Mus musculus to Homo sapiens: Original ID = L:68603
- 4-methyl zymosterol: symbol species_95; initial 0. C12CC[C@@]3([H])C(C)[C@@H](O)CC[C@]3(C)C=1CC[C@]1(C)[C@@]([H])([C@@](C)([H])CC/C=C(\C)/C)CC[C]21H
- NR1H2: symbol species_96; initial 0; Ensembl ENSG00000131408. Homology Mapping from Mus musculus to Homo sapiens: Original ID = En:ENSMUSG00000060601
- FADS1: symbol species_97; initial 0; Ensembl ENSG00000149485. Homology Mapping from Mus musculus to Homo sapiens: Original ID = En:ENSMUSG00000010663
- bf311: symbol species_98; initial 0
- 4-methyl-4-carboxy
zymostenone: symbol species_99; initial 0. C12CC[C@@]3([H])C(C)(COOH)[C@@H](O)CC[C@]3(C)C=1CC[C@]1(C)[C@@]([H])([C@@](C)([H])CC/CC(\C)/C)CC[C]21H
- 4,4-dimethylcholesta-
5,8,24-trienol: symbol species_100; initial 0
- b514b: symbol species_101; initial 0
- 4beta-hydroxycholesterol: symbol species_102; initial 0
- c1a72: symbol species_103; initial 0
- 7-dehdrocholesterol: symbol species_104; initial 0
- CYP46A1: symbol species_105; initial 0; Ensembl ENSG00000036530. Homology Mapping from Mus musculus to Homo sapiens: Original ID = L:13116
- NSDHL: symbol species_106; initial 0; Ensembl ENSG00000147383. Homology Mapping from Mus musculus to Homo sapiens: Original ID = L:18194
- Lanosterol: symbol species_107; initial 0
- c731c: symbol species_108; initial 0
- 24,25-epoxycholesterol: symbol species_109; initial 0
- SQLE: symbol species_110; initial 0; Ensembl ENSG00000104549. Homology Mapping from Mus musculus to Homo sapiens: Original ID = L:20775
- HMG-CoA: symbol species_111; initial 0
- b666f: symbol species_112; initial 0
- ELOVL5: symbol species_113; initial 0; Ensembl ENSG00000012660. Homology Mapping from Mus musculus to Homo sapiens: Original ID = En:ENSMUSG00000032349
- TM7SF2: symbol species_114; initial 0; Ensembl ENSG00000149809. Homology Mapping from Mus musculus to Homo sapiens: Original ID = S:Q71KT5
- ebd54: symbol species_115; initial 0
- MSMO1: symbol species_116; initial 0; Ensembl ENSG00000052802. Homology Mapping from Mus musculus to Homo sapiens: Original ID = S:Q9CRA4
- NSDHL: symbol species_117; initial 0; Ensembl ENSG00000147383. Homology Mapping from Mus musculus to Homo sapiens: Original ID = S:Q9R1J0
- FF-MAS: symbol species_118; initial 0; cas 64284-64-6. aka 14-demethyl-14-dehydrolanosterol C12CC[C@@]3([H])C(C)(C)[C@@H](O)CC[C@]3(C)C=1CC[C@]1(C)[C@@]([H])([C@@](C)([H])CC/C=C(\C)/C)CC=[C@@]21C SMILES
- dihydro-FF-MAS: symbol species_119; initial 0. C12CC[C@@]3([H])C(C)(C)[C@@H](O)CC[C@]3(C)C=1CC[C@]1(C)[C@@]([H])([C@@](C)([H])CC/CC(\C)/C)CC=[C@@]21C
- 32-hydroxylanosterol: symbol species_120; initial 0
- FASN: symbol species_121; initial 0; Ensembl ENSG00000169710. Homology Mapping from Mus musculus to Homo sapiens: Original ID = En:ENSMUSG00000025153
- 7-dehydodesmosterol: symbol species_122; initial 0
- CYP27A1: symbol species_123; initial 0; Ensembl ENSG00000135929. Homology Mapping from Mus musculus to Homo sapiens: Original ID = L:104086
- Mevalonate-5-P: symbol species_124; initial 0
- 9Z-palmitoleic acid: symbol species_125; initial 0; PubChem 445638. Assuming this is omega 7-type
- Mevalonic acid: symbol species_126; initial 0
- 4,4-dimethylcholest-8-enol: symbol species_127; initial 0
- Diepoxy-squalene: symbol species_128; initial 0
- 4-methyl zymosterone: symbol species_129; initial 0. C12CC[C@@]3([H])C(C)[C](=O)CC[C@]3(C)C=1CC[C@]1(C)[C@@]([H])([C@@](C)([H])CC/C=C(\C)/C)CC[C]21H
- CH25H: symbol species_130; initial 0; Ensembl ENSG00000138135. Homology Mapping from Mus musculus to Homo sapiens: Original ID = L:12642
- SREBF1: symbol species_131; initial 0; Ensembl ENSG00000072310. Homology Mapping from Mus musculus to Homo sapiens: Original ID = En:ENSMUSG00000020538
- EBP: symbol species_132; initial 0; Ensembl ENSG00000147155. Homology Mapping from Mus musculus to Homo sapiens: Original ID = L:13595
- TM7SF2: symbol species_133; initial 0; Ensembl ENSG00000149809. Homology Mapping from Mus musculus to Homo sapiens: Original ID = L:73166

Reactions
1. id592ed15c (biochemical reaction): Cholesterol => Cholestenone
2. ide48549e2 (biochemical reaction): Acetoacetyl-CoA => HMG-CoA
   catalyst: a0779
3. a4192 (biochemical reaction): dihydro-T-MAS => 4-methyl-4-carboxy
zymostenone
   catalyst: MSMO1 (species_57)
   PMID 23558541
4. a958f (biochemical reaction): 4-methyl-4-carboxy
zymostenone => 4-methyl zymostenone
   catalyst: NSDHL (species_22)
   PMID 23558541
5. id8a84238a (biochemical reaction): Geranyl-PP => Farnesyl-PP
   catalyst: b514b
6. id5218a753 (biochemical reaction): Farnesyl-PP => PreSqualene
   catalyst: FDFT1
7. d1ca9 (biochemical reaction): T-MAS => dihydro-T-MAS
   catalyst: DHCR24 (species_35)
   PMID 23558541
8. d3008 (biochemical reaction): Cholestadienol => Lathosterol
   catalyst: DHCR24 (species_35)
   PMID 23558541
9. a101d: 25-hydroxycholesterol => be5a1
10. eb674 (biochemical reaction): 4-methyl zymosterone => 4-methyl zymosterol
   catalyst: HSD17B7 (species_19)
   PMID 23558541
11. b5461 (biochemical reaction): 4-methyl-4-carboxy
zymosterone => 4-methyl zymosterone
   catalyst: NSDHL (species_22)
   PMID 23558541
12. bdc80: SREBF2 => a0779
13. a0c53: Desmosterol => SREBF1
14. idc477ee2a: NR1H3 => SREBF1
   From the LipidMaps drawing, it is unclear if only Nr1h3 influences Srebf1, or the group Nr1h2/3 does this.
15. id48a58096 (biochemical reaction): Cholesterol => 27-hydroxycholesterol
   catalyst: CYP27A1
16. cbdab (biochemical reaction): 4-methyl zymostenone => 4-methyl zymostenol
   catalyst: HSD17B7 (species_19)
   PMID 23558541
17. dcad8 (inhibition): Cholesterol => DHCR24 (species_63)
18. id74e4bb64 (biochemical reaction): 7-dehydodesmosterol => Desmosterol
   catalyst: DHCR7
19. a92d2: 4-methyl zymosterol => Zymosterol
   catalyst: e58e8
   PMID 23558541
   multi-step process
20. id2ae1dd57 (biochemical reaction): Mevalonate-5-PP => Isopentenyl-PP
   catalyst: MVD
21. id75fcb1bb: 24,25-dihydrolanosterol => 4,4-dimethylcholest-8-enol
   catalyst: cf9f1
22. b4ade (biochemical reaction): PreSqualene => Squalene
   catalyst: FDFT1
23. e4ff7: Desmosterol => be5a1
24. aad93: Desmosterol => SREBF2
25. ff17b (biochemical reaction): 7-dehydodesmosterol => 7-dehdrocholesterol
   catalyst: DHCR24 (species_35)
   PMID 23558541
26. id2e5582ce: 32-hydroxylanosterol => 4,4-dimethylcholesta-
5,8,24-trienol
   catalyst: CYP51A1 (species_48)
27. id469a490c: SREBF1 => c1a72
28. id57690b3f (biochemical reaction): HMG-CoA => Mevalonic acid
   catalyst: HMGCR
29. iddf348d19 (biochemical reaction): Lanosterol => 24,25-dihydrolanosterol
   catalyst: DHCR24 (species_63)
   PMID 23558541, PMID 9291139
   9291139 has been found for Rat, not Mouse
30. idc1078c90 (biochemical reaction): Desmosterol => Cholesterol
   catalyst: DHCR24 (species_63)
   PMID 23558541
31. ida2f1181b: 4-alpha-methylcholest-8-enol => 4-alpha-methyl-cholest-8-enone
   catalysts: MSMO1 (species_23), HSD17B7 (species_45)
32. d5270 (biochemical reaction): 4-methyl zymosterol => 4-methyl zymostenol
   catalyst: DHCR24 (species_35)
   PMID 23558541
33. ida58d2ffd (biochemical reaction): Acetyl-CoA => Acetoacetyl-CoA
   catalyst: c731c
34. dacb6 (biochemical reaction): 4-methyl zymosterone => 4-methyl zymostenone
   catalyst: DHCR24 (species_35)
   PMID 23558541
35. id1586f5fd (biochemical reaction): b666f => others
36. ce2ee (biochemical reaction): 4-methyl-4-carboxy
zymosterone => 4-methyl-4-carboxy
zymostenone
   catalyst: DHCR24 (species_35)
   PMID 23558541
37. idc3892106 (biochemical reaction): Cholesterol => 25-hydroxycholesterol
   catalyst: CH25H
38. id52f0d840 (biochemical reaction): Dimethylallyl-PP => Geranyl-PP
   catalyst: b514b
39. id3919ac31 (catalysis): Diepoxy-squalene => 24,25-epoxycholesterol
40. id6ad03ab (biochemical reaction): Squalene => Squalene-2,3-epoxide
   catalyst: SQLE
41. e1293 (biochemical reaction): 24,25-dihydrolanosterol => dihydro-FF-MAS
   catalyst: CYP51A1 (species_39)
   PMID 23558541
42. idcb91214: 25-hydroxycholesterol => SREBF1
43. idcf685ec9 (biochemical reaction): Lathosterol => 7-dehdrocholesterol
   catalyst: SC5D
   PMID 23558541
44. b47b7 (biochemical reaction): Lanosterol => FF-MAS
   catalyst: CYP51A1 (species_39)
   PMID 23558541
45. id4755548d: 4,4-dimethylcholest-8-enol => 4-alpha-methylcholest-8-enol
   catalyst: ef561
46. e98b2 (biochemical reaction): dihydro-FF-MAS => dihydro-T-MAS
   catalyst: a19bf
   PMID 23558541
47. idbf581684 (biochemical reaction): Mevalonic acid => Mevalonate-5-P
   catalyst: MVK
48. f4daa (biochemical reaction): T-MAS => 4-methyl-4-carboxy
zymosterone
   catalyst: MSMO1 (species_57)
   PMID 23558541
49. idcca7a0a1 (biochemical reaction): 7-dehdrocholesterol => Cholesterol
   catalyst: DHCR7
   PMID 23558541
50. idbbb5528b: 14-demethyl-lanosterol => Zymosterol
   catalyst: ef561
51. idf4b93348: SREBF2 => c731c
52. id58c774ca (biochemical reaction): 7alpha-hydroxycholesterol => 7-oxocholesterol
53. id7876c265 (biochemical reaction): Isopentenyl-PP => Dimethylallyl-PP
   catalyst: bf311
54. idd5b4b329 (biochemical reaction): Cholesterol + Acyl-CoA => c3e0a
   catalyst: b4b55
55. id607ddba5: Desmosterol => NR1H3
   PMID 22156476
   Desmosterol significantly increases protein levels of Nr1h3 (see ref. for more details)
56. id749202e1 (biochemical reaction): Cholesterol => 24S-hydroxycholesterol
   catalyst: CYP46A1
57. id75811cb1 (biochemical reaction): Zymostenol => Lathosterol
   catalyst: EBP
   PMID 23558541
58. idad096071: 4,4-dimethylcholesta-
5,8,24-trienol => 14-demethyl-lanosterol
   catalyst: cf9f1
59. idee42014b (biochemical reaction): others => c3e0a
60. id551b71e9 (biochemical reaction): Cholesterol => 4beta-hydroxycholesterol
61. a20b4: SREBF1 => MYLIP
62. id118aacac (catalysis): 4-methyl zymostenol => Zymostenol
   PMID 23558541
   multi-step process
63. id482fbab5 (biochemical reaction): Lanosterol => 32-hydroxylanosterol
   catalyst: CYP51A1 (species_48)
64. idb494995e (biochemical reaction): Squalene-2,3-epoxide => Lanosterol
   catalyst: LSS
65. c4caf (biochemical reaction): FF-MAS => T-MAS
   catalyst: ebd54
   PMID 23558541
66. id2165080a (biochemical reaction): FF-MAS => dihydro-FF-MAS
   catalyst: DHCR24 (species_35)
   PMID 23558541
67. id611397ba (biochemical reaction): Cholesterol => 7alpha-hydroxycholesterol
68. idd9f102da: SREBF1 => b666f + Fatty acid biosynthesis
69. id2c66cd62 (inhibition): Cholesterol => DHCR24 (species_63)
70. id874dcb8d (biochemical reaction): Cholestadienol => 7-dehydodesmosterol
   catalyst: SC5D
71. idf345d5ea (biochemical reaction): Zymosterol => Cholestadienol
   catalyst: EBP
72. id3a9081b8 (biochemical reaction): Mevalonate-5-P => Mevalonate-5-PP
   catalyst: PMVK
73. id6bf4d8b9 (biochemical reaction): Squalene-2,3-epoxide => Diepoxy-squalene
   catalyst: SQLE
74. b43bb (biochemical reaction): Zymosterol => Zymostenol
   catalyst: DHCR24 (species_35)
   PMID 23558541
75. id85b559d0: 4-alpha-methyl-cholest-8-enone => Zymostenol
   catalyst: NSDHL (species_106)
   Multiple steps involved
76. c3a10: 25-hydroxycholesterol => SREBF2